Reaction: N-Acetyl-D-glucosamine + UDPgalactose <-> UDP + N-Acetyllactosamine (SABIO-RK)
KEGG Reaction: R01205